TSLP
Source: NetPath, through Pathway Commons. Organism: Homo sapiens.
The pairs below are inferred automatically from reactions and complexes. Any citations are for those, not for the pair itself.

Relations between its molecules:
- Found in complexes with one another: CRLF2, IL7R.
- CRLF2 interacts with JAK2 [PMID 10872831, 20974963]; TSLP [PMID 10881176, 10974032, 11418668].
- IL7R interacts with JAK1 [PMID 8647212, 10702271, 20167604, 20974963]; STAT5A [PMID 7719938, 20974963]; STAT5B [PMID 7719938, 15067053, 20974963]; TSLP [PMID 10881176, 10974032, 11418668].

Genes (7): CRLF2, IL7R, JAK1, JAK2, STAT5A, STAT5B, TSLP